Itih5 mouse PMID:23539898
Organism: Mus musculus
Type: Gene Ontology causal activity model
Gene products: Itih5

Activities:
1. activity of Itih5 [direct assay: PMID 23539898]
   is causally upstream of or within uterus development [direct assay: PMID 23539898]